Module: Pyrimidine degradation, uracil => beta-alanine, thymine => 3-aminoisobutanoate
KEGG module M00046
Class: Pathway modules > Nucleotide metabolism > Pyrimidine metabolism

Reaction steps:
1. Uracil => 5,6-Dihydrouracil. 5,6-Dihydrouracil + NADP+ <=> Uracil + NADPH + H+ (R00978, EC 1.3.1.2); catalysed by dihydropyrimidine dehydrogenase (NADP+) (DPYD, K00207). Genes: human DPYD; Arabidopsis PYD1. Alternatively: 5,6-Dihydrouracil + NAD+ <=> Uracil + NADH + H+ (R00977, EC 1.3.1.1); catalysed by dihydropyrimidine dehydrogenase (NAD+) subunit PreT (preT, K17722), dihydropyrimidine dehydrogenase (NAD+) subunit PreA (preA, K17723). Genes: E. coli preT, preA.
2. 5,6-Dihydrouracil => 3-Ureidopropionate. 5,6-Dihydrouracil + H2O <=> 3-Ureidopropionate (R02269, EC 3.5.2.2); catalysed by dihydropyrimidinase (DPYS, dht, K01464). Genes: human DPYS; Arabidopsis PYD2; E. coli hyuA.
3. 3-Ureidopropionate => beta-Alanine. 3-Ureidopropionate + H2O <=> beta-Alanine + CO2 + Ammonia (R00905, EC 3.5.1.6); catalysed by beta-ureidopropionase (UPB1, pydC, K01431), beta-ureidopropionase / N-carbamoyl-L-amino-acid hydrolase (pydC, K06016). Genes: human UPB1; Arabidopsis BETA-UP.
4. New starting compound: Thymine => (R)-5,6-Dihydrothymine. (R)-5,6-Dihydrothymine + NADP+ <=> Thymine + NADPH + H+ (R01415, EC 1.3.1.2); catalysed by dihydropyrimidine dehydrogenase (NADP+) (DPYD, K00207). Genes: human DPYD; Arabidopsis PYD1. Alternatively: (R)-5,6-Dihydrothymine + NAD+ <=> Thymine + NADH + H+ (R11026, EC 1.3.1.1); catalysed by dihydropyrimidine dehydrogenase (NAD+) subunit PreT (preT, K17722), dihydropyrimidine dehydrogenase (NAD+) subunit PreA (preA, K17723). Genes: E. coli preT, preA.
5. (R)-5,6-Dihydrothymine => (R)-3-Ureidoisobutyrate. (R)-5,6-Dihydrothymine + H2O <=> (R)-3-Ureidoisobutyrate (R03055, EC 3.5.2.2); catalysed by dihydropyrimidinase (DPYS, dht, K01464). Genes: human DPYS; Arabidopsis PYD2; E. coli hyuA.
6. (R)-3-Ureidoisobutyrate => (R)-3-Amino-2-methylpropanoate. (R)-3-Ureidoisobutyrate + H2O <=> (R)-3-Amino-2-methylpropanoate + CO2 + Ammonia (R04666, EC 3.5.1.6); catalysed by beta-ureidopropionase (UPB1, pydC, K01431), beta-ureidopropionase / N-carbamoyl-L-amino-acid hydrolase (pydC, K06016). Genes: human UPB1; Arabidopsis BETA-UP.

Required orthologs, block by block:
1. dihydropyrimidine dehydrogenase (NADP+) (DPYD, K00207) or [complex of dihydropyrimidine dehydrogenase (NAD+) subunit PreT (preT, K17722) + dihydropyrimidine dehydrogenase (NAD+) subunit PreA (preA, K17723)]
2. dihydropyrimidinase (DPYS, dht, K01464)
3. beta-ureidopropionase (UPB1, pydC, K01431) or beta-ureidopropionase / N-carbamoyl-L-amino-acid hydrolase (pydC, K06016)

Logical definition:
(K00207,K17722+K17723) K01464 (K01431,K06016)

Organisms with the complete set:
- 2010 genomes: Bacteria 1089, Animals 747, Plants 169, Protists 5
- Including Homo sapiens (human), Mus musculus (house mouse), Drosophila melanogaster (fruit fly), Caenorhabditis elegans (nematode), Arabidopsis thaliana (thale cress)

Pathways:
- Pyrimidine metabolism (map00240)
- beta-Alanine metabolism (map00410)
- Pantothenate and CoA biosynthesis (map00770)
- Metabolic pathways (map01100)

Reaction modules:
- RM024  Pyrimidine degradation

References:
- Van Kuilenburg AB et al. New insights in dihydropyrimidine dehydrogenase deficiency: a pivotal role for beta-aminoisobutyric acid? Biochem J 379:119-24 (2004) doi:10.1042/BJ20031463
- Nyhan WL. Disorders of purine and pyrimidine metabolism. Mol Genet Metab 86:25-33 (2005) doi:10.1016/j.ymgme.2005.07.027
- West TP. Pyrimidine base catabolism in Pseudomonas putida biotype B. Antonie Van Leeuwenhoek 80:163-7 (2001) doi:10.1023/A:1012275512136
- Hidese R et al. Pseudomonas putida PydR, a RutR-like transcriptional regulator, represses the dihydropyrimidine dehydrogenase gene in the pyrimidine reductive catabolic pathway. J Biochem 152:341-6 (2012) doi:10.1093/jb/mvs079
